2-tert-butyl-4-methylphenol
Homo sapiens, Comparative Toxicogenomics Database, MeSH C054527

2-tert-butyl-4-methylphenol results in decreased activity of protein:
- CASP3 (PMID 14981915)

2-tert-butyl-4-methylphenol results in decreased expression of mRNA:
- SOD2 (PMID 14981915)
